WNT signaling pathways affected by FZD
Targeting frizzled receptors (FZDs) for anti-tumor therapy: From orthosteric to allosteric inhibition. Jiaqi Liang, et al. Acta Pharm Sin B. 2026 Jun;16(6). PMC13304657, F2

Overview of the WNT signaling pathways affected by FZD. (A) In the OFF state of the WNT/β-catenin signaling pathway, the destruction complex is formed, which contains GSK-3β, CK1, APC and AXIN. The β-catenin is kept at a low level because of the proteasomal degradation. And TCF/LEF together with GROUCHO suppress the expression of the targeted genes. (B) In the ON state of the WNT/β-catenin signaling pathway, the destruction complex is anchored to the cell membrane. GSK-3β and CK1 phosphorylate LRP5/6. The β-catenin accumulates and transfers into the nucleus to promote the expression of targeted genes. (C) In WNT/PCP signaling pathway, several coreceptors, including ROR1/ROR2, RYK, and PTK7, participate in the activation of this pathway. DVL is activated to bind to DAMM. Subsequently, ROCK, DIA1, MRLC are activated in sequence. Also, DVL can trigger RAC to initiate the JNK signaling cascade. Then c-JUN and CAPZIP are both phosphorylated. In this progress, the actin polymerization is mediated by DIA1, MRLC, and CAPZIP. And the AP-1-dependent gene transcription is promoted by c-JUN. (D) In WNT/Ca2+ signaling pathway, coupled heterotrimeric G proteins first activate PLC. Cytoplasmic Ca2+ increases via the production of IP3 induced by PLC. Subsequently, Ca2+-sensitive enzymes such as CaMKII and PKC are activated. In addition, PLC also generates DAG to activate PKC. When NFAT is dephosphorylated by CaMKII and CaN, NFAT enters the nucleus to induce gene transcription. FZD, frizzled receptor; LRP 5/6, low-density lipoprotein receptor-related protein 5/6; APC, adenomatous polyposis coli; AXIN, axis inhibition protein; CK1, casein kinase 1; GSK-3β, glycogen synthase kinase-3β; TCF, T-cell factor; LEF, lymphatic enhancer binding factor; ROR1/2, tyrosine kinase-like orphan receptor 1/2; RYK, tyrosine kinase-related receptor; PTK7, protein tyrosine kinase 7; DAAM, DVL-associated activator of morphogenesis; RHOA, Ras homolog gene-family member A; ROCK, RHO-associated coiled-coil-containing protein kinase; DIA1, diaphanous 1; MRLC, myosin II regulatory light chain; PLC, phospholipase C; IP3, 1,4,5-triphosphate; DAG, 1,2-diacylglycerols; CaMKII, calcium calmodulin-dependent protein kinase II; PKC, protein kinase C; NFAT, nuclear factor associated with T cells; AP-1, activator protein 1; DVL, Dishevelled

Candidate Homo sapiens genes, from OCR of the figure and alias matching: LRP6, LRP5, CTNNB1, APC, RYK, ROR1, PTK7, RHOA, RAC1
